Regulated entity: DCTPP1
Type: protein
Organism: Homo sapiens
Identifier: Q9H773
Protein name: dCTP pyrophosphatase 1

Curated causal relations that act on it:
- 6-(3,4-Dimethoxyphenyl)-3-(furan-2-yl)-[1,2,4]triazolo[3,4-b][1,3,4]thiadiazole (chemical) down-regulates the activity of DCTPP1 by chemical inhibition.
  Evidence (PMID 28145708; Homo sapiens): Here we report on thediscovery of a series of 3,6-disubstituted triazolothiadiazolesas potent dCTPase inhibitors.